CPA4
Organism: Homo sapiens
Identifier: Q9UI42
Protein name: Carboxypeptidase A4

Regulation collected from pathway and interaction resources:
1. AR (Androgen receptor) regulates transcription of CPA4 [HTRIdb; PMID 20610535]

Intercellular roles and location: extracellular, intracellular, receptor, secreted, secreted enzyme, secreted peptidase